OR5M1 (olfactory receptor, family 5, subfamily M, member 1)
Signalling relations curated in SPIKE. Organism: Homo sapiens.

- Member of: Olfactory receptors-F5 (family)